14 reactions in ModelSEED biochemistry, ordered through shared intermediates.

1. H2O + 5 NADPH + Acetyl-CoA + 3 H+ + 9 Malonyl-CoA <=> 5 NADP + 10 CoA + 9 CO2 + 3,5,7,9,11,13,15,17,19-nonaoxoicosanoate
  RXN-11975.c, rxn22284
2. 3,5,7,9,11,13,15,17,19-nonaoxoicosanoate => 2 H2O + 3,5-dioxo-6-[4,5,7-trihydroxy-3-(3-oxobutanoyl)naphthalen-2-yl]hexanoate
  unnamed reaction, rxn43833
3. 3,5-dioxo-6-[4,5,7-trihydroxy-3-(3-oxobutanoyl)naphthalen-2-yl]hexanoate => H2O + H+ + Tcm F2
  ElmJ, rxn45317
4. Tcm F2 => H2O + Tetracenomycin F1
  ElmI, rxn46842; EC 4.2.1.154
5. O2 + H+ + Tetracenomycin F1 => H2O + Tetracenomycin D3
  tetracenomycin-F1:oxygen C5-monooxygenase, rxn39761; EC 1.13.12.21
6. S-Adenosyl-L-methionine + Tetracenomycin D3 <=> S-Adenosyl-homocysteine + H+ + Tetracenomycin B3
  unnamed reaction, rxn45857
7. S-Adenosyl-L-methionine + Tetracenomycin B3 <=> S-Adenosyl-homocysteine + Tetracenomycin B2
  ElmP, rxn48360
8. 2 NADPH + 2 O2 + 2 H+ + Tetracenomycin B2 => H2O + 2 NADP + 8-Demethyltetracenomycin C
  unnamed reaction, rxn42166; EC 1.14.13.200
9. dTDP-rhamnose + 8-Demethyltetracenomycin C => H+ + dTDP + 8-demethyl-8-alpha-L-rhamnosyl-tetracenomycin C
  unnamed reaction, rxn42986; EC 2.4.1.331; dG'0 -21.0 +/- 0.7 kcal/mol (eQuilibrator)
10. S-Adenosyl-L-methionine + 8-demethyl-8-alpha-L-rhamnosyl-tetracenomycin C <=> S-Adenosyl-homocysteine + H+ + 8-demethyl-8-(2-O-methyl-alpha-L-rhamnosyl)-tetracenomycin C
  unnamed reaction, rxn43223; EC 2.1.1.305
11. S-Adenosyl-L-methionine + 8-demethyl-8-(2-O-methyl-alpha-L-rhamnosyl)-tetracenomycin C <=> S-Adenosyl-homocysteine + H+ + 8-demethyl-8-(2,3-O-dimethyl-alpha-L-rhamnosyl)-tetracenomycin C
  unnamed reaction, rxn48063; EC 2.1.1.306
12. S-Adenosyl-L-methionine + 8-demethyl-8-(2,3-O-dimethyl-alpha-L-rhamnosyl)-tetracenomycin C <=> S-Adenosyl-homocysteine + H+ + 12-demethyl-elloramycin
  unnamed reaction, rxn41852; EC 2.1.1.307
13. S-Adenosyl-L-methionine + 12-demethyl-elloramycin <=> S-Adenosyl-homocysteine + H+ + Elloramycin A
  ElmD, rxn44490
14. H2O + 9 H+ + 10 Malonyl-CoA <=> 10 CoA + 10 CO2 + 3,5,7,9,11,13,15,17,19-nonaoxoicosanoate
  unnamed reaction, rxn47158

The MetaCyc pathway above is elloramycin biosynthesis.
Classes: Antibiotic Biosynthesis; Secondary Metabolite Biosynthesis